Fructose-1,6-bisphosphatase deficiency
KEGG disease H00114
Category: Inherited metabolic disorder

Fructose-1,6-bisphosphatase deficiency is an autosomal recessive disorder caused by a defect in FBP1 gene and characterized by impaired gluconeogenesis.

## Genes
  FBP1 (fructose-bisphosphatase 1)

## Pathways
  Fructose and mannose metabolism (hsa00051)
  Glycolysis / Gluconeogenesis (hsa00010)
  Glucagon signaling pathway (hsa04922)

## Classification
  Human diseases in ICD-11 classification > 05 Endocrine, nutritional or metabolic diseases > Metabolic disorders > Inborn errors of metabolism > 5C51  Inborn errors of carbohydrate metabolism

## Cross-references
  ICD-11: 5C51.5Y
  MeSH: D015319
  OMIM: 229700

## References
  van den Berghe G. Disorders of gluconeogenesis. J Inherit Metab Dis 19:470-7 (1996) PMID:8884571
